Dihydrofolate reductase inhibited by iclaprim in the folate synthesis pathway
An Updated Review of Iclaprim: A Potent and Rapidly Bactericidal Antibiotic for the Treatment of Skin and Skin Structure Infections and Nosocomial Pneumonia Caused by Gram-Positive Including Multidrug-Resistant Bacteria. David B Huang, et al. Open Forum Infect Dis. 2018 Feb;5(2):ofy003. PMC5798018, F1
